Icariside II enhances cisplatin-induced apoptosis by promoting endoplasmic reticulum stress signalling in non-small cell lung cancer cells
Icariside II enhances cisplatin-induced apoptosis by promoting endoplasmic reticulum stress signalling in non-small cell lung cancer cells. Zhao Tang, et al. Int J Biol Sci. 2022;18(5):2060-2074. PMC8935239, F9

Schematic illustration of the proposed mechanisms by which IS improves the sensitivity of cancer cells to cisplatin. IS combined with cisplatin induced ER stress by activating the three branches of UPR signalling and the downstream PERK-eIF2α-ATF4-CHOP pathway, which ultimately enhanced the apoptosis of the cells.

Automatic matches of the figure's words to Homo sapiens gene names (unchecked): EIF2A, ATF4, ATF6
Automatic matches of the figure's words to Mus musculus gene names (unchecked): Eif2a, Atf4, Atf6
